Curated chemical-gene interactions, Comparative Toxicogenomics Database
Organism: Mus musculus

Interactions in context:
- the compound inhibits the reaction [tabun results in decreased activity of ACHE protein] (PMID 29772260)
- the compound inhibits the reaction [tabun results in decreased activity of BCHE protein] (PMID 29772260)

Compound: K117 compound (MeSH C530923)
